TNFRSF21 (tumor necrosis factor receptor superfamily, member 21)
Signalling relations curated in SPIKE. Organism: Homo sapiens.

Interacts with: ATP6V0A4 [PMID 19225519]